Organism: Drosophila melanogaster (Fruit fly)

Member: 3-hydroxyisobutyrate dehydrogenase, mitochondrial, gene Hibadh, UniProt Q9V8M5, EC 1.1.1.31
  3-hydroxy-2-methylpropanoate + NAD(+) = 2-methyl-3-oxopropanoate + NADH + H(+) [RHEA:17681]
  Location: Mitochondrion

Pathway: L-valine degradation (amino-acid degradation) in Drosophila melanogaster (Fruit fly).
